Automatic matches of the figure's words to Homo sapiens gene names (unchecked): CAT, GCK, HNF1B, HNF1A, NEUROD1, FOXP3, EIF2AK3, KLF11, KIF11, PAX4, PDX1, GLIS3, PTF1A, RFX6

Caption: Functional β-cells respond to increasing glucose levels by increasing insulin secretion. In glucose-stimulated insulin secretion (GSIS), glucose is transported into the cell via glucose transporters [e.g. Glut1 (Slc2a1) or Glut2 (Slc2a2), pink], where it is phosphorylated by glucokinase (GCK) and converted into ATP by subsequent metabolic reactions. Rising ATP levels (e.g. rising ATP:ADP ratios) trigger the closure of potassium channels [Sur1 (Abcc8) and Kir6.2 (Kcnj11) subunits], membrane depolarization, and the opening of calcium channels (blue). The resultant rise in intracellular calcium levels triggers the exocytosis of insulin-containing granules and hence leads to increased insulin levels in adjacent blood vessels. Human genetic studies of maturity onset diabetes of the young (MODY) patients have identified a number of mutations that trigger diabetes, including those in genes encoding transcription factors (depicted in the nucleus) and components of the GSIS pathway indicated in this figure.
Paper: How to make a functional β-cell. Felicia W. Pagliuca, et al. Development. 2013 Jun 15;140(12):2472-2483. PMC3666377, Fig. 3
Pathway figure: Functional Beta-cells respond to increasing glucose levels by increasing insulin secretion
